acetylenecarboxylate hydratase
Rhea reaction RHEA:17957

Enzyme classification: EC 4.2.1.27, acetylenecarboxylate hydratase
Equation: 3-oxopropanoate = propynoate + H2O
Left side:
- 3-oxopropanoate: CHEBI:33190; formula C3H3O3, charge -1; SMILES O=CCC(=O)[O-]
Right side:
- propynoate: CHEBI:15364; formula C3HO2, charge -1; SMILES C#CC(=O)[O-]
- H2O [water]: CHEBI:15377; formula H2O, charge 0; SMILES O
Reaction SMILES (left to right): [H]C(=O)CC(=O)[O-]>>C#CC(=O)[O-].[H]O[H]
Status: approved, chemically balanced.
Gene Ontology function: GO:0050079 acetylenecarboxylate hydratase activity
Cross-references: MetaCyc MALONATE-SEMIALDEHYDE-DEHYDRATASE-RXN; KEGG R01611
Comment: Published in: Van den Tweel, W.J.J. and De Bont, J.A.M. Metabolism of 3-butyn-1-ol by Pseudomonas BB1. J. Gen. Microbiol. 131 (1985) 3155–3162.

Literature: PMID:13654296
